Relations of Homo sapiens TYRO3 in Comparative Toxicogenomics Database, through Pathway Commons
Pathway Commons computed the links between genes from records about chemicals. Many just mean that two genes share a chemical or a treatment in the cited papers.

TYRO3 has its expression controlled by NOG [PMID 27188386].
TYRO3 is affected by (-)-epigallocatechin 3-gallate [PMID 12628509]; Aflatoxin B2 alpha [PMID 30157460]; Delta(9)-tetrahydrocannabinol [PMID 18454173]; Lactic Acid [PMID 30851411]; N(alpha)-methyl-L-tryptophan [PMID 31054353]; O-methyleugenol [PMID 32234424]; aflatoxin B1 [PMID 22100608]; all-trans-retinoic acid [PMID 15498508, 20488242, 21934132, 33167477]; aristolochic acid A [PMID 33212167]; atrazine [PMID 22378314]; benzo[a]pyrene [PMID 27901495, 32234424]; bisphenol A [PMID 31601247]; caffeine [PMID 35688186]; carbamazepine [PMID 25979313]; cisplatin [PMID 27392435, 27594783]; cyclosporin A [PMID 20106945]; dexamethasone [PMID 12782123]; disodium selenite [PMID 18175754]; dorsomorphin [PMID 27188386]; doxorubicin [PMID 29803840]; fulvestrant [PMID 31601247]; hydrogen peroxide [PMID 20044591]; nickel atom [PMID 14575637]; paracetamol [PMID 29067470]; perfluorononanoic acid [PMID 32588087].
TYRO3 is affected by sodium arsenite [PMID 28589171, 34032870]; tamibarotene [PMID 15498508]; temozolomide [PMID 31758290]; trichostatin A [PMID 14575637, 26272509, 27188386]; valproic acid [PMID 25979313, 29154799]; vorinostat [PMID 26272509, 27188386].